Curated chemical-gene interactions, Comparative Toxicogenomics Database
Organism: Electrophorus electricus

The compound results in decreased activity of protein:
- ACHE (PMID 18571634)

Compound: Methyl Green (MeSH D008739)
